tetrahydro-N, N-dimethyl-2,2-diphenyl-3-furanmethanamine hydrochloride
Homo sapiens, Comparative Toxicogenomics Database, MeSH C568535

Tetrahydro-N, N-dimethyl-2,2-diphenyl-3-furanmethanamine hydrochloride results in decreased expression of protein:
- ACSL4, ALOX5, ATG5, ATG7, NCOA4 (PMID 38896176)

Tetrahydro-N, N-dimethyl-2,2-diphenyl-3-furanmethanamine hydrochloride results in increased expression of protein:
- AIFM2, FTH1, GPX4, SLC7A11 (PMID 38896176)

Interactions in context:
- tetrahydro-N, N-dimethyl-2,2-diphenyl-3-furanmethanamine hydrochloride inhibits the reaction [ochratoxin A results in increased expression of ACSL4 protein] (PMID 38896176)
- tetrahydro-N, N-dimethyl-2,2-diphenyl-3-furanmethanamine hydrochloride inhibits the reaction [ochratoxin A results in decreased expression of AIFM2 protein] (PMID 38896176)
- tetrahydro-N, N-dimethyl-2,2-diphenyl-3-furanmethanamine hydrochloride inhibits the reaction [ochratoxin A results in increased expression of ALOX5 protein] (PMID 38896176)
- tetrahydro-N, N-dimethyl-2,2-diphenyl-3-furanmethanamine hydrochloride inhibits the reaction [ochratoxin A results in increased expression of ATG5 protein] (PMID 38896176)
- tetrahydro-N, N-dimethyl-2,2-diphenyl-3-furanmethanamine hydrochloride inhibits the reaction [ochratoxin A results in increased expression of ATG7 protein] (PMID 38896176)
- tetrahydro-N, N-dimethyl-2,2-diphenyl-3-furanmethanamine hydrochloride inhibits the reaction [ochratoxin A results in decreased expression of FTH1 protein] (PMID 38896176)
- tetrahydro-N, N-dimethyl-2,2-diphenyl-3-furanmethanamine hydrochloride inhibits the reaction [ochratoxin A results in increased expression of NCOA4 protein] (PMID 38896176)
- tetrahydro-N, N-dimethyl-2,2-diphenyl-3-furanmethanamine hydrochloride inhibits the reaction [ochratoxin A results in decreased expression of PRDX6 protein] (PMID 38896176)
- tetrahydro-N, N-dimethyl-2,2-diphenyl-3-furanmethanamine hydrochloride inhibits the reaction [ochratoxin A results in decreased expression of SLC7A11 protein] (PMID 38896176)

Effects on cell and tissue processes:
- tetrahydro-N, N-dimethyl-2,2-diphenyl-3-furanmethanamine hydrochloride inhibits the reaction [ochratoxin A results in decreased cellular metabolic process], in Kidney Tubules, Proximal, Cell Line, Tumor (PMID 38896176)
- tetrahydro-N, N-dimethyl-2,2-diphenyl-3-furanmethanamine hydrochloride results in increased cellular metabolic process, in Kidney Tubules, Proximal, Cell Line, Tumor (PMID 38896176)
- tetrahydro-N, N-dimethyl-2,2-diphenyl-3-furanmethanamine hydrochloride affects glutathione metabolic process, in Kidney Tubules, Proximal, Cell Line, Tumor (PMID 38896176)
- [tetrahydro-N, N-dimethyl-2,2-diphenyl-3-furanmethanamine hydrochloride affects glutathione metabolic process] which results in increased abundance of Glutathione, in Kidney Tubules, Proximal, Cell Line, Tumor (PMID 38896176)
- tetrahydro-N, N-dimethyl-2,2-diphenyl-3-furanmethanamine hydrochloride inhibits the reaction [[ochratoxin A affects glutathione metabolic process] which results in decreased abundance of Glutathione], in Kidney Tubules, Proximal, Cell Line, Tumor (PMID 38896176)
- tetrahydro-N, N-dimethyl-2,2-diphenyl-3-furanmethanamine hydrochloride inhibits the reaction [[ochratoxin A results in increased lipid oxidation] which results in increased abundance of Malondialdehyde], in Kidney Tubules, Proximal, Cell Line, Tumor (PMID 38896176)
- tetrahydro-N, N-dimethyl-2,2-diphenyl-3-furanmethanamine hydrochloride results in decreased lipid oxidation, in Kidney Tubules, Proximal, Cell Line, Tumor (PMID 38896176)
- [tetrahydro-N, N-dimethyl-2,2-diphenyl-3-furanmethanamine hydrochloride results in decreased lipid oxidation] which results in decreased abundance of Malondialdehyde, in Kidney Tubules, Proximal, Cell Line, Tumor (PMID 38896176)
